Organism: Homo sapiens

Regulation collected from pathway and interaction resources:
- NFE2L2 (Nuclear factor erythroid 2-related factor 2) activates [this gene product] [SPIKE; PMID 18535259]
- Binding partners, no direction known: BCAR3 [HuRI, IntAct; PMID 25640309, 32296183]; INCA1 [HuRI, IntAct; PMID 25416956, 32296183]; LNX1 [HuRI, IntAct; PMID 25416956, 32296183]; TLE5 [HuRI, InnateDB; PMID 25416956]

Intercellular roles and location: intracellular, ligand

Target: OSGIN1
Identifier: Q9UJX0
Protein name: Oxidative stress-induced growth inhibitor 1